Angiopoietin-1 regulates endothelial cell gene expression via FKHR
Angiopoietin-1 modulates endothelial cell function and gene expression via the transcription factor FKHR (FOXO1). Christopher Daly, et al. Genes Dev. 2004 May 1;18(9):1060-1071. PMC406295, F6

Angiopoietin-1 regulates endothelial cell gene expression via FKHR. Ang-1, via activation of the Akt pathway, inhibits FKHR-dependent changes in the expression of genes that regulate vascular remodeling and endothelial cell apoptosis. The induction of Ang-2 expression by FKHR (or by other signals) might initiate a positive feedback loop in which Ang-2, by blocking Ang-1/Akt signaling, induces further increases in its own expression and in the expression of genes like semaphorin 3C and slit2, which may directly promote vessel destabilization and remodeling.

Automatic matches of the figure's words to Homo sapiens gene names (unchecked): AKT1, FOXO1, AKT2, AKT3, SEMA3C, SLIT3, BIRC5
